Reaction: 1-octadec-9-enoyl-sn-glycerol 3-phosphate (MNXM145555) + Triacylglycerol (18:0/18:1(9Z)/16:0) (MNXM728783) = 1,2-Diacyl-sn-glycerol (1-octadecanoyl,2-(9Z)-octadecenoyl, 18:0/18:1(9Z)) (MNXM145575) + 1-(9Z)-octadecenoyl,2-hexadecanoyl-sn-glycerol 3-phosphate (MNXM145698)
Not balanced or not checked.

The same reaction in each source database:
- BiGG: 1-octadec-9-enoyl-sn-glycerol 3-phosphate + Triacylglycerol (18:0/18:1(9Z)/16:0) = 1,2-Diacyl-sn-glycerol (1-octadecanoyl,2-(9Z)-octadecenoyl, 18:0/18:1(9Z)) + 1-(9Z)-octadecenoyl,2-hexadecanoyl-sn-glycerol 3-phosphate

Names: Phospholipid: diacylglycerol acyltransferase (16:0)

Source identifiers: BiGG PLDAGAT1801819Z1602
MetaNetX MNXR102920
